Divergent roles of myeloid differentiation factor 88 (MyD88) in colon carcinogenesis
MyD88 and its divergent toll in carcinogenesis. Rosalba Salcedo, et al. Trends Immunol. ;34(8):10.1016/j.it.2013.03.008. PMC3847901, F3

Divergent roles of myeloid differentiation factor 88 (MyD88) in colon carcinogenesis. MyD88 deficiency in the models of colon carcinogenesis shown on the left side of the figure in which mucosa damage is limited [e.g., repeated treatments with the azoxymethane (AOM) carcinogen, ApcMin/+ or Il10−/− mice] and protects against tumor growth, probably by limiting in hematopoietic cells the inflammatory response downstream of Toll-like receptors (TLRs) triggered by commensal bacteria or their products (pathway A) [,,,]. Once polyps are formed, they are characterized by increased permeability allowing bacterial trans-mucosal translocation (B) and tumor promotion due to an increased inflammatory response, dominated by the production of interleukin-23 (IL-23) that induces T helper 17 (Th17) cells and innate lymphoid cells (ILCs) to produce IL-22 and IL-17 (C) []. IL-22 is important in mucosal homeostasis and repair [] and is regulated at the level of production as well as by the amount of IL-22 binding protein (IL-22BP) produced (D) []. However, persistence of IL-22 after mucosal repair prolongs epithelial cell proliferation favoring polyp formation (E) []. Thus, IL-22-deficient mice have decreased and IL-22BP-deficient mice have increased carcinogenesis in these models []. In the AOM/dextran sulfate sodium (DSS) model of colon carcinogenesis shown on the right side of the figure, the extensive mucosal damage and erosion induced by DSS allow massive trans-mucosal microbial translocation with an excessive inflammatory response []. Microbes, in part through the release of short chain fatty acids (SCFAs) [], induce epithelial cells to produce IL-18 (F) that has a mucosa protective effect by blocking the production of IL-22BP (G), thus increasing the bioavailability of IL-22 (H) for mucosa tissue repairs []. MyD88-deficient mice lack the IL-18 protective effect because of the role of MyD88 in IL-18R signaling while they are able to produce colon damaging and tumor-inducing inflammatory cytokines such as IL-11 and IL-6 (I) even in the absence of TLR and IL-1R signaling []. Thus, MyD88-deficient mice have a dramatically increased susceptibility to AOM/DSS-induced colitis and carcinogenesis [,–]. This phenotype is in part reproduced by mice unable to produce IL-18 (Il18−/−), to process pro-IL-18 (Nlrp3−/−, Nlrp6−/−, ASC−/−, or Caspase1−/−) or to signal in response to IL-18 (Il18r−/− ) [,]. Also, deficiency of IL-18 functions results in dysbiosis (J) with expansion of colitis-inducing bacteria such as TM7 and Prevotella spp. []. In the AOM/DSS model, IL-22-deficient mice show increased and IL-22BP-deficient mice decreased susceptibility to colitis-associated cancer [].

Possible Homo sapiens genes, matched automatically to the figure's text: MYD88, MICE, NLRP3, NLRP6
